Reaction: hexanedioyl-CoA + an oxidized electron-transfer flavoprotein = a reduced electron-transfer flavoprotein + (E)-2,3-didehydroadipoyl-CoA
Not balanced or not checked.
Compounds:
- hexanedioyl-CoA (MNXM1104115; chebi:76327), C27H39N7O19P3S, charge -5, SMILES CC(C)(COP(=O)([O-])OP(=O)([O-])OC[C@H]1O[C@@H](N2C=NC3=C2N=CN=C3N)[C@H](O)[C@@H]1OP(=O)([O-])[O-])[C@@H](O)C(=O)NCCC(=O)NCCSC(=O)CCCCC(=O)[O-]
- an oxidized electron-transfer flavoprotein (MNXM53428; metacycM:ETF-Oxidized), C13H10N4O2*, charge -1, SMILES [*]CN1C2=CC(C)=C(C)C=C2N=C2C(=O)[N-]C(=O)N=C21
- a reduced electron-transfer flavoprotein (MNXM2229; metacycM:ETF-Reduced), C13H13N4O2*, charge 0, SMILES [*]CN1C2=C(C=C(C)C(C)=C2)NC2=C1NC(=O)NC2=O
- (E)-2,3-didehydroadipoyl-CoA (MNXM739674; chebi:195329), C27H37N7O19P3S, charge -5, SMILES CC(C)(COP(=O)([O-])OP(=O)([O-])OC[C@H]1O[C@@H](N2C=NC3=C2N=CN=C3N)[C@H](O)[C@@H]1OP(=O)([O-])[O-])[C@@H](O)C(=O)NCCC(=O)NCCSC(=O)/C=C/CCC(=O)[O-]

The same reaction in each source database:
- MetaCyc: adipoyl-CoA + an oxidized electron-transfer flavoprotein + H+ => (2E)-5-carboxy-2-pentenoyl-CoA + a reduced electron-transfer flavoprotein

Names: medium-chain acyl-CoA dehydrogenase
EC numbers: 1.3.8.7 (medium-chain acyl-CoA dehydrogenase)
Source identifiers: MetaCyc RXN-22997
MetaNetX MNXR199703
